Data on one enzyme class from the literature (BRENDA)
Reaction: UDP-glucose + [alpha-D-glucosyl-(1-3)]n = UDP + alpha-1,4-glucosyl-[alpha-D-glucosyl-(1-3)]n

Vos, A.; Dekker, N.; Distel, B.; Leunissen, J.A.; Hochstenbach, F. Role of the synthase domain of Ags1p in cell wall alpha-glucan biosynthesis in fission yeast (2007), J. Biol. Chem., 282, 18969-18979.
Organisms: Schizosaccharomyces pombe
Reaction and mechanism: UDP-glucose + [alpha-D-glucosyl-(1-3)]n = UDP + alpha-1,4-glucosyl-[alpha-D-glucosyl-(1-3)]n (adds the approximately 10% of alpha-1,4-linked glucose residues to alpha-1,3-glucan chains)
Natural substrates and products: required for the biosynthesis of alpha-1,4-glucan in cell wall alpha-glucan
Localisation: membrane
Variants: DELTA1118-1689 (enzyme is not able to synthesize alpha-1,4-glucan); DELTA113-724 (enzyme is able to synthesize alpha-1,4-glucan); E1526A (markedly reduced ability to complement the cell lysis phenotype and temperature sensitivity of the Schizosaccharomyces pombe ags1-1 mutant, no accumulation of alpha-1,4-glucan); E1534A (able to complement the cell lysis phenotype and temperature sensitivity of the Schizosaccharomyces pombe ags1-1 mutant); G1165A (able to complement the cell lysis phenotype and temperature sensitivity of the Schizosaccharomyces pombe ags1-1 mutant); G696S (temperature-sensitive mutation, gene is functional at 28°C but not at 36°C); K1163Q (able to complement the cell lysis phenotype and temperature sensitivity of the Schizosaccharomyces pombe ags1-1 mutant); K1422Q (reduced accumulation of alpha-1,4-glucan)
Subunits: x * 265000, SDS-PAGE; x * 272106, calculated from the deduced amino acid sequence
Molecular weight: 265000 Da (x * 265000, SDS-PAGE); 272106 Da (x * 272106, calculated from the deduced amino acid sequence)
Cloning: expression of native and E1526A mutant enzyme in Schizosaccharomyces pombe, overexpression of native but not mutant enzyme results in accumulation of (1,4)-alpha-glucan

Sorais, F.; Barreto, L.; Leal, J.; Bernabe, M.; San-Blas, G.; Nino-Vega, G. Cell wall glucan synthases and GTPases in Paracoccidioides brasiliensis (2010), Med. Mycol., 48, 35-47.
Organisms: Paracoccidioides brasiliensis
Substrates and products: product: alpha-1,3-glucan, synthesized by the enzyme Ags1p, is essentially a linear polysaccharide, with 3% of alpha-1,4-linked glucose branches, occasionally attached as single units to the alpha-1,3-backbone
Expression: mRNAs levels of Ras homology GTPase RHO2 and enzyme gene AGS1 keep a direct relationship but the levels of Ras homology GTPase RHO1 and beta-1,3-glucan synthase FKS1 do not. Growth of cells in the Y phase in YPG medium supplemented with 5% horse serum leads to an increase in the alpha-1,3-glucan content of the cell wall, without signifi cant increase in AGS1 expression, regardless of the Y cells being grown in the presence or absence of horse serum
Subunits: x * 274335, calculated
Molecular weight: 274335 Da (x * 274335, calculated)

Enzyme: EC 2.4.1.B3: alpha-1,4-glucan synthase.
Class: Transferases > Glycosyltransferases > Hexosyltransferases
Synonyms: Ags1, Ags1p, cell wall alpha-1,4-glucan synthase
Vos 2007, Protein: ags1 (Q9USK8) (study deals with the intracellular domain of the protein)
Vos 2007, Names used: Ags1p (multidomain protein with two probable catalytic domains predicted to reside at opposite sides of the plasma membrane, as well as a multipass transmembrane domain); cell wall alpha-1,4-glucan synthase
Sorais 2010, Protein: Q5S3X6
Sorais 2010, Names used: Ags1